Possible Homo sapiens genes, matched automatically to the figure's text: SP1, BACE1, NLRP3

Caption: Molecular mechanism of miR-212-3p in AD-induced neuroinflammation. SP1 bounds to the BACE1 promoter region to activate BACE1 expression. miR-212-3p inhibited SP1 and then BACE1 to block the activation of the NLRP3/Caspase-1 signaling pathway, thus attenuating neuroinflammation in AD rats.
Paper: miR-212-3p attenuates neuroinflammation of rats with Alzheimer’s disease via regulating the SP1/BACE1/NLRP3/Caspase-1 signaling pathway. Wei Nong, et al. Bosn J Basic Med Sci. 2022 Aug;22(4):540-552. PMC9392983, F7
Pathway figure: miR-212-3p attenuates neuroinflammation of rats with Alzheimer’s disease via regulating the SP1/BACE1/NLRP3/Caspase-1 signaling pathway
